Pathway figure: Key genes in the glutamate synthesis pathway in C
Paper: Metabolic engineering of Corynebacterium glutamicum S9114 based on whole-genome sequencing for efficient N-acetylglucosamine synthesis. Chen Deng, et al. Synth Syst Biotechnol. 2019 Sep;4(3):120-129. PMC6558094, Fig. 3

Caption: Key genes in the glutamate synthesis pathway in C. glutamicum and a homologous alignment of glmS genes. (A) Overview of the glutamate production mechanism in C. glutamicum. (B) A partial nucleotide sequence alignment map of the glmS genes from different sources. Bases within the red box represent non-conserved bases.
